N'-hydroxymethyl-norcotinine (cpd24400) in ModelSEED biochemistry

formula C10H12N2O2, charge 0, mass 192.0; SMILES O=C1CC[C@@H](c2cccnc2)N1CO; InChIKey GQUFOBHEPVFQMD-VIFPVBQESA-N

MetaCyc CPD-3188

Formed in:
- O2 + cotinine + Reduced-Flavoproteins <=> H2O + H+ + N'-hydroxymethyl-norcotinine + Oxidized-Flavoproteins (rxn26825, EC 1.14.14.1)
- O2 + Reduced flavin + cotinine <=> H2O + H+ + Flavin + N'-hydroxymethyl-norcotinine (rxn45885)
Consumed in:
- O2 + N'-hydroxymethyl-norcotinine + Reduced-Flavoproteins <=> H2O + demethylcotinine + Oxidized-Flavoproteins (rxn26836, EC 1.14.14.1)